MNXR114648: glyoxal:oxygen oxidoreductase

Reaction: glyoxal + O2 + H2O = H(+) + glyoxylate + H2O2
Mass and charge balanced.
Compounds:
- glyoxal (MNXM11726; chebi:34779), C2H2O2, charge 0, SMILES O=CC=O
- O2 (MNXM735438; chebi:15379), O2, charge 0, SMILES O=O
- H2O (WATER; mnx:WATER), H2O, charge 0, SMILES [H]O[H]
- H(+) (MNXM1; mnx:PROTON), H, charge 1, SMILES [H+]
- glyoxylate (MNXM69; chebi:36655), C2HO3, charge -1, SMILES O=CC(=O)[O-]
- H2O2 (MNXM732620; chebi:16240), H2O2, charge 0, SMILES [H]OO[H]
EC numbers: 1.2.3.15 ((methyl)glyoxal oxidase)

The same reaction in each source database:
- KEGG R11351 (glyoxal:oxygen oxidoreductase): Glyoxal + H2O + Oxygen <=> Glyoxylate + Hydrogen peroxide
- MetaCyc RXN-17511: glyoxal + dioxygen + H2O => glyoxylate + hydrogen peroxide + H+
- Rhea 33439: glyoxal + O2 + H2O = glyoxylate + H2O2 + H(+)
- ModelSEED rxn44541: H2O + O2 + Glyoxal = H2O2 + Glyoxalate + H+
